RPL15: innate immunity interactions
Curated in InnateDB. Organism: Homo sapiens.

- RNF2 (RING1B) physically associates with RPL15 (physical association). anti bait coimmunoprecipitation, epithelial cell, prostate gland, PMID 24457600